# RPH1 regulon

Organism: Saccharomyces cerevisiae S288C
Source: Gene Ontology annotations (SGD)

Repressed targets (7):
- ATG8 (S000000174), ubiquitin-like protein ATG8: target of negative regulation of transcription by RNA polymerase II, genetic interaction, PMID 25660547; target of negative regulation of transcription by RNA polymerase II, mutant phenotype, PMID 25660547
- ATG14 (S000000332), Atg14p: target of negative regulation of transcription by RNA polymerase II, genetic interaction, PMID 25660547; target of negative regulation of transcription by RNA polymerase II, mutant phenotype, PMID 25660547
- ATG7 (S000001214), Atg7p: target of negative regulation of transcription by RNA polymerase II, genetic interaction, PMID 25660547; target of negative regulation of transcription by RNA polymerase II, mutant phenotype, PMID 25660547
- ATG32 (S000001408), mitophagy protein ATG32: target of negative regulation of transcription by RNA polymerase II, genetic interaction, PMID 25660547; target of negative regulation of transcription by RNA polymerase II, mutant phenotype, PMID 25660547
- ATG9 (S000002308), autophagy protein ATG9: target of negative regulation of transcription by RNA polymerase II, genetic interaction, PMID 25660547; target of negative regulation of transcription by RNA polymerase II, mutant phenotype, PMID 25660547
- ATG1 (S000003148), serine/threonine protein kinase ATG1: target of negative regulation of transcription by RNA polymerase II, genetic interaction, PMID 25660547; target of negative regulation of transcription by RNA polymerase II, mutant phenotype, PMID 25660547
- ATG29 (S000006087), Atg29p: target of negative regulation of transcription by RNA polymerase II, genetic interaction, PMID 25660547; target of negative regulation of transcription by RNA polymerase II, mutant phenotype, PMID 25660547

Regulator gene: S000000971, Rph1p
